Pyrimidines
Bos taurus, Comparative Toxicogenomics Database, MeSH D011743

Pyrimidines results in decreased activity of protein:
- ACHE (PMID 18585370)
